Proteome-transcriptome alignment of molecular portraits achieved by self-contained gene set analysis: Consensus colon cancer subtypes case study
Proteome-transcriptome alignment of molecular portraits achieved by self-contained gene set analysis: Consensus colon cancer subtypes case study. Galina Glazko, et al. PLoS One. 2019;14(8):e0221444. PMC6705791, F5

Major changes in network’s hub proteins (in red).

Candidate Homo sapiens genes, from OCR of the figure and alias matching: SCP2, PCK2, ST3, APOC3, RXRB, ACSL3, FABP3, HMGCS2, SCD, ADM, ACOX2, DBI, EHHADH
